Protoporphyrin-IX biosynthesis in Salmonella agona (strain SL483)

Class: Porphyrin-containing compound metabolism

Sub-pathway: 5-aminolevulinate from L-glutamyl-tRNA(Glu)
Step 1 of 2: Glutamyl-tRNA reductase, gene hemA (SeAg_B1362), UniProt B5F4H5, EC 1.2.1.70
  (S)-4-amino-5-oxopentanoate + tRNA(Glu) + NADP(+) = L-glutamyl-tRNA(Glu) + NADPH + H(+) [RHEA:12344]
  Evidence for the pathway: by sequence model
Step 2 of 2: Glutamate-1-semialdehyde 2,1-aminomutase, gene hemL (SeAg_B0239), UniProt B5F8R5, EC 5.4.3.8
  (S)-4-amino-5-oxopentanoate = 5-aminolevulinate [RHEA:14265]
  Cofactors: pyridoxal 5'-phosphate
  Location: Cytoplasm
  Evidence for the pathway: by sequence model

Sub-pathway: coproporphyrinogen-III from 5-aminolevulinate
Step 4 of 4: Uroporphyrinogen decarboxylase, gene hemE (SeAg_B4411), UniProt B5F1I0, EC 4.1.1.37
  uroporphyrinogen III + 4 H(+) = coproporphyrinogen III + 4 CO2 [RHEA:19865]
  Location: Cytoplasm
  Evidence for the pathway: by sequence model

Sub-pathway: protoporphyrinogen-IX from coproporphyrinogen-III (O2 route)
Step 1 of 1: Oxygen-dependent coproporphyrinogen-III oxidase, gene hemF (SeAg_B2596), UniProt B5F0I0, EC 1.3.3.3
  coproporphyrinogen III + O2 + 2 H(+) = protoporphyrinogen IX + 2 CO2 + 2 H2O [RHEA:18257]
  Cofactors: a divalent metal cation
  Location: Cytoplasm
  Evidence for the pathway: by sequence model
